Sorcs1: innate immunity interactions
Curated in InnateDB. Organism: Mus musculus.

Zfp322a interacts with Sorcs1 (physical association; Sorcs1 dna). chromatin immunoprecipitation array, embryonic stem cell line, PMID 24550733